Organism: Homo sapiens
Source: Almen2009, classes

Members (7):
KIR2DL1, KIR2DL5B, KIR2DS1, KIR2DS3, KIR2DS4, KIR2DS5, KIR3DL3

Category: IG;KIR